Melanin biosynthesis in Colletotrichum orbiculare (strain 104-T / ATCC 96160 / CBS 514.97 / LARS 414 / MAFF 240422) (Cucumber anthracnose fungus) (Colletotrichum lagenarium)

Class: Pigment biosynthesis

Member: Scytalone dehydratase, gene SCD1, UniProt Q00455, EC 4.2.1.94
  scytalone = 1,3,8-trihydroxynaphthalene + H2O [RHEA:24396] PMID:8953707
  Regulation: Carpropamid acts as an efficient inhibitor of scytalone dehydratase activity.
  Location: Endosome
  Evidence for the pathway: experimental (PMID:8953707)
Member: Trihydroxynaphthalene reductase, gene THR1, UniProt P87025, EC 1.1.1.-
  Function: Catalyzes the NADPH-dependent reduction of 1,3,8-trihydroxynaphthalene (T3HN) into (-)-vermelone. Essential for appressorial penetration of colletotrichum lagenarium.
